Curated chemical-gene interactions, Comparative Toxicogenomics Database
Organism: Danio rerio

The compound results in increased expression of mRNA:
- aclyb, add3a, agr2, ak4, aplnrb, arhgap23b, arid3c, atp8a2, b2m, bard1, brf1a, chrnb3b, cnot11, cox6a2, cpne2, ctdspla, ctrl, ddit3, dio3a, dio3b, dnaja3a, dnmt3aa, epd, erich1, ets2, foxf1, got1, gys1, hbba2, HBZ, hdlbpa, hectd1, hes2.1, hpcal1, il12rb2, itsn1, kat2a, kazna, kcnj13, kcnk10b, kctd1, klf2a, lama1, lats1, letm2, lhfpl6, lrrc9, mat2aa, mettl9, mical2a, mpzl2b, mtrf1, napba, nfil3-6, nfkbiz, nova1, ntng2a, opn1lw2, otop2, otpa, pabpn1, pde3a, pdha1b, perp, pgpep1, pip4k2ab, plekhn1, plp1b, prdm10, prkacbb, pxna, rab23, radil, rcvrn2, rps6ka4, s100a10b, s100v2, senp8, serpinh1b, sertad2a, sla2b, slc20a2, slc25a15a, slc25a46, slc34a1a, slc38a11, slc45a4b, slc6a9, snrka, snx13, spo11, srebf1, srlb, stk35l, syt17, tirap, tlk1a, tmem229b, tmem54a, tra2a, tspan5b, ttpal, ubiad1, usp2a, wfikkn1, xirp2b, ybx1, zbtb24 (PMID 29458080)

The compound results in decreased expression of mRNA:
- akr1b1.1, ambp, apoa4b.2, apobb.1, arpc4l, atic, bcl11ba, cax1, ift38, ctsla, cyb561a3b, dct, dysf, eif1axa, f7, gch2, glra4a, gngt2b, gpr143, ipo9, lgals1l1, lgals2a, mlpha, nmrk2, oacyl, pah, pmela, rpl4, sap130b, slc22a7a, slc24a4a, slc2a11b, slc45a2, syne2a, sytl2a, tmem130, tmem243a, tmx3a, tspan36, ttn.1, ttn.2, tyrp1a, tyrp1b, unc45a, uraha, zc2hc1a, zdhhc2 (PMID 29458080)

Interactions in context:
- the compound binds to and results in increased activity of THRAA protein (PMID 33049310)
- the compound binds to and results in increased activity of THRB protein (PMID 33049310)

Effects on cell and tissue processes:
- the compound affects the reaction [[[Propylthiouracil co-treated with SLC16A2 protein] affects phototaxis] which affects swimming behavior] (PMID 31121238)
- the compound affects the reaction [[[Propylthiouracil co-treated with SLC16A2 protein] affects visual behavior] which affects swimming behavior] (PMID 31121238)

Compound: tetraiodothyroacetic acid (MeSH C011126)
